EC 1.14.13.138: indolin-2-one monooxygenase (BRENDA)
Reaction: indolin-2-one + NAD(P)H + H+ + O2 = 3-Hydroxyindolin-2-one + NAD(P)+ + H2O
Class: Oxidoreductases > Acting on paired donors, with incorporation or reduction of molecular oxygen > With NADH or NADPH as one donor, and incorporation of one atom of oxygen into the other donor
Synonyms: BX3